Novel interactions of the von Hippel-Lindau (pVHL) tumor suppressor with the CDKN1 family of cell cycle inhibitors
Novel interactions of the von Hippel-Lindau (pVHL) tumor suppressor with the CDKN1 family of cell cycle inhibitors. Giovanni Minervini, et al. Sci Rep. 2017;7:46562. PMC5397843, F1

Protein-protein interaction network generated with STRING. Functional connections between the pVHL and proteins involved in cell cycle regulation. Connections between nodes represent experimental evidence for interaction. Colored boxes group proteins participating in the same pathway or sharing similar function, e.g. ribosomal proteins. pVHL and CDKN1 are marked in blue.

Automatic matches of the figure's words to Homo sapiens gene names (unchecked): CDKN1C, CDKN1B, RPL11, CDKN2A, CCND1, CDK2, PCNA, CDKN1A, CDK6, CCND3, CREBBP, UBC, CDK4, EP300, EPAS1, TP53, MDM4, SUMO1, ARNT, SKP2, CUL2, MDM2, VHL
